superpathway of chorismate metabolism in an organism that the file does not name
Subsystem of OptFlux repository model iCyc792, a genome-scale metabolic model of an organism that the file does not name. It holds 1 reaction and 2 genes.
The model file names no subsystems; reactions are grouped by the subsystem or pathway that their identifiers have in BiGG, VMH, KEGG or MetaCyc, so a group may be only a fragment of its pathway.

reaction | equation | compartment | EC | gene rule | PMID
rxn00299: GTP cyclohydrolase I | H2O + GTP → H+ + Formate + 7,8-Dihydroneopterin 3'-triphosphate | cytosol | 3.5.4.16 | PCC7424_3847 or PCC7424_3350 | -

Genes: PCC7424_3847, PCC7424_3350